(2E,11Z,17Z)-14R-hydroxy-icosa-11,17-trienoyl-CoA (cpd31983) in ModelSEED biochemistry

formula C41H64N7O18P3S, charge -4, mass 1067.974; SMILES CC/C=C\CC[C@@H](O)C/C=C\CCCCCCC/C=C/C(=O)SCCNC(=O)CCNC(=O)[C@H](O)C(C)(C)COP(=O)([O-])OP(=O)([O-])OC[C@H]1O[C@@H](n2cnc3c(N)ncnc32)[C@H](O)[C@@H]1OP(=O)([O-])[O-]; InChIKey GCCBKKQIEMQVGW-PKAYEDJNSA-J

MetaCyc CPD-17403

Formed in:
- (3R)-hydroxy-(11Z,17Z)-14R-hydroxy-icosa-11,17-dienoyl-CoA <=> H2O + (2E,11Z,17Z)-14R-hydroxy-icosa-11,17-trienoyl-CoA (rxn41154)
Consumed in:
- NADPH + H+ + (2E,11Z,17Z)-14R-hydroxy-icosa-11,17-trienoyl-CoA => NADP + (11Z,17Z)-14R-hydroxy-icosa-11,17-dienoyl-CoA (rxn43474)